Arsenic (part 5 of 41)
Homo sapiens, Comparative Toxicogenomics Database, MeSH D001151

- [ATF3 protein affects the susceptibility to Arsenic] which affects the phosphorylation of STAT3 protein (PMID 34364923)
- [ATF3 protein affects the susceptibility to Arsenic] which affects the secretion of CXCL8 protein (PMID 34364923)
- [ATF3 protein affects the susceptibility to Arsenic] which affects the secretion of IL6 protein (PMID 34364923)
- [ATF3 protein affects the susceptibility to Arsenic] which affects the secretion of TNF protein (PMID 34364923)
- [ATF3 protein affects the susceptibility to Arsenic] which affects the susceptibility to Cisplatin (PMID 34364923)
- [ATF3 protein affects the susceptibility to Arsenic] which affects the susceptibility to Paclitaxel (PMID 34364923)
- ATF3 protein affects the susceptibility to [sodium arsenite results in increased abundance of Arsenic] (PMID 33921748)
- MAPK8 protein affects the reaction [[sodium arsenite results in increased abundance of Arsenic] which results in increased expression of ATF3 protein] (PMID 33921748)
- pyrazolanthrone inhibits the reaction [[sodium arsenite results in increased abundance of Arsenic] which results in increased expression of ATF3 protein] (PMID 33921748)
- SB 203580 inhibits the reaction [[sodium arsenite results in increased abundance of Arsenic] which results in increased expression of ATF3 protein] (PMID 33921748)
- [sodium arsenite results in increased abundance of Arsenic] promotes the reaction [ATF3 protein binds to BCL2L1 promoter] (PMID 33921748)
- [sodium arsenite results in increased abundance of Arsenic] promotes the reaction [ATF3 protein binds to TNFRSF10B promoter] (PMID 33921748)
- [sodium arsenite results in increased abundance of Arsenic] which results in increased expression of ATF3 mRNA (PMID 33921748)
- [sodium arsenite results in increased abundance of Arsenic] which results in increased expression of ATF3 protein (PMID 33921748)
- [[sodium arsenite results in increased abundance of Arsenic] co-treated with [manganese chloride results in increased abundance of Manganese]] results in increased expression of ATF4 mRNA (PMID 39836092)
- [arsenic trichloride results in increased abundance of Arsenic] promotes the reaction [NFE2L2 protein binds to ATF6 promoter] (PMID 35625704)
- [arsenic trichloride results in increased abundance of Arsenic] which results in increased expression of and results in increased cleavage of ATF6 protein (PMID 35625704)
- [arsenic trichloride results in increased abundance of Arsenic] which results in increased expression of ATF6 mRNA (PMID 35625704)
- NFE2L2 protein affects the reaction [[arsenic trichloride results in increased abundance of Arsenic] which results in increased expression of ATF6 mRNA] (PMID 35625704)
- [arsenic trichloride results in increased abundance of Arsenic] promotes the reaction [NFE2L2 protein binds to ATF6B promoter] (PMID 35625704)
- [arsenic trichloride results in increased abundance of Arsenic] which results in increased expression of and results in increased cleavage of ATF6B protein (PMID 35625704)
- [arsenic trichloride results in increased abundance of Arsenic] which results in increased expression of ATF6B mRNA (PMID 35625704)
- NFE2L2 protein affects the reaction [[arsenic trichloride results in increased abundance of Arsenic] which results in increased expression of ATF6B mRNA] (PMID 35625704)
- [sodium arsenite results in increased abundance of Arsenic] which results in decreased expression of ATF6B mRNA (PMID 39836092)
- [sodium arsenite results in increased abundance of Arsenic] which results in increased expression of ATF7IP mRNA (PMID 39836092)
- [[sodium arsenite results in increased abundance of Arsenic] co-treated with [manganese chloride results in increased abundance of Manganese]] results in decreased expression of ATF7IP2 mRNA (PMID 39836092)
- [Palmitic Acid co-treated with Arsenic] affects the expression of ATG10 mRNA (PMID 33736254)
- [[sodium arsenite results in increased abundance of Arsenic] co-treated with [manganese chloride results in increased abundance of Manganese]] results in decreased expression of ATG10 mRNA (PMID 39836092)
- [[sodium arsenite results in increased abundance of Arsenic] co-treated with [manganese chloride results in increased abundance of Manganese]] results in increased expression of ATG12 mRNA (PMID 39836092)
- [sodium arsenite results in increased abundance of Arsenic] which results in increased expression of ATG14 mRNA (PMID 39836092)
- [[sodium arsenite results in increased abundance of Arsenic] co-treated with [manganese chloride results in increased abundance of Manganese]] results in increased expression of ATG16L1 mRNA (PMID 39836092)
- [sodium arsenite results in increased abundance of Arsenic] which results in increased expression of ATG2A mRNA (PMID 39836092)
- [sodium arsenite results in increased abundance of Arsenic] which results in increased expression of ATG3 mRNA (PMID 39836092)
- [[sodium arsenite results in increased abundance of Arsenic] co-treated with [manganese chloride results in increased abundance of Manganese]] results in increased expression of ATG4A mRNA (PMID 39836092)
- [sodium arsenite results in increased abundance of Arsenic] which results in increased expression of ATG4A mRNA (PMID 39836092)
- ATG7 protein affects the reaction [[sodium arsenate results in increased abundance of Arsenic] which results in increased expression of HMOX1 protein] (PMID 32525701)
- [[sodium arsenite results in increased abundance of Arsenic] co-treated with [manganese chloride results in increased abundance of Manganese]] results in decreased expression of ATG7 mRNA (PMID 39836092)
- [sodium arsenite results in increased abundance of Arsenic] which results in increased expression of ATL2 mRNA (PMID 39836092)
- [[sodium arsenite results in increased abundance of Arsenic] co-treated with [manganese chloride results in increased abundance of Manganese]] results in decreased expression of ATL3 mRNA (PMID 39836092)
- [sodium arsenite results in increased abundance of Arsenic] which results in decreased expression of ATL3 mRNA (PMID 39836092)
- [[sodium arsenite results in increased abundance of Arsenic] co-treated with [manganese chloride results in increased abundance of Manganese]] results in decreased expression of ATM mRNA (PMID 39836092)
- [sodium arsenite results in increased abundance of Arsenic] which results in decreased expression of and results in decreased phosphorylation of ATM protein (PMID 35513056)
- [sodium arsenite results in increased abundance of Arsenic] which results in decreased expression of ATM mRNA (PMID 39836092)
- [UNG protein affects the susceptibility to Arsenic] which affects the phosphorylation of ATM protein (PMID 34998823)
- [sodium arsenate results in increased abundance of Arsenic] which results in decreased expression of ATP10B mRNA (PMID 32525701)
- [sodium arsenite results in increased abundance of Arsenic] which results in decreased expression of ATP10D mRNA (PMID 39836092)
- [[sodium arsenite results in increased abundance of Arsenic] co-treated with [manganese chloride results in increased abundance of Manganese]] results in decreased expression of ATP11C mRNA (PMID 39836092)
- [sodium arsenite results in increased abundance of Arsenic] which results in decreased expression of ATP11C mRNA (PMID 39836092)
- [sodium arsenate results in increased abundance of Arsenic] which results in decreased expression of ATP12A mRNA (PMID 32525701)
- [sodium arsenite results in increased abundance of Arsenic] which results in increased expression of ATP1A1 mRNA (PMID 39836092)
- [sodium arsenite results in increased abundance of Arsenic] which results in decreased expression of ATP1B3 mRNA (PMID 39836092)
- [[sodium arsenite results in increased abundance of Arsenic] co-treated with [manganese chloride results in increased abundance of Manganese]] results in decreased expression of ATP2A3 mRNA (PMID 39836092)
- [sodium arsenite results in increased abundance of Arsenic] which results in decreased expression of ATP2A3 mRNA (PMID 39836092)
- [[sodium arsenite results in increased abundance of Arsenic] co-treated with [manganese chloride results in increased abundance of Manganese]] results in decreased expression of ATP2B4 mRNA (PMID 39836092)
- [sodium arsenite results in increased abundance of Arsenic] which results in decreased expression of ATP2B4 mRNA (PMID 39836092)
- [[sodium arsenite results in increased abundance of Arsenic] co-treated with [manganese chloride results in increased abundance of Manganese]] results in increased expression of ATP2C1 mRNA (PMID 39836092)
- [arsenic trichloride results in increased abundance of Arsenic] which results in decreased expression of ATP5F1A mRNA (PMID 35809665)
- [arsenic trichloride results in increased abundance of Arsenic] which results in decreased expression of ATP5F1C mRNA (PMID 35809665)
- [Copper co-treated with [arsenic trichloride results in increased abundance of Arsenic]] results in decreased expression of ATP5F1C mRNA (PMID 35809665)
- [sodium arsenite results in increased abundance of Arsenic] which results in decreased expression of ATP5MC2 mRNA (PMID 39836092)
- [arsenic trichloride results in increased abundance of Arsenic] which results in decreased expression of ATP5MC3 mRNA (PMID 35809665)
- [sodium arsenite results in increased abundance of Arsenic] which results in increased expression of ATP5MF mRNA (PMID 39836092)
- [sodium arsenite results in increased abundance of Arsenic] which results in increased expression of ATP5PB mRNA (PMID 39836092)
- [sodium arsenite results in increased abundance of Arsenic] which results in decreased expression of ATP5PD mRNA (PMID 39836092)
- [sodium arsenite results in increased abundance of Arsenic] which results in increased expression of ATP5PF mRNA (PMID 39836092)
- [sodium arsenite results in increased abundance of Arsenic] which results in decreased expression of ATP6AP2 mRNA (PMID 39836092)
- [[sodium arsenite results in increased abundance of Arsenic] co-treated with [manganese chloride results in increased abundance of Manganese]] results in increased expression of ATP6V0A2 mRNA (PMID 39836092)
- [sodium arsenite results in increased abundance of Arsenic] which results in increased expression of ATP6V0A2 mRNA (PMID 39836092)
- [[sodium arsenite results in increased abundance of Arsenic] co-treated with [manganese chloride results in increased abundance of Manganese]] results in increased expression of ATP6V0B mRNA (PMID 39836092)
- [sodium arsenite results in increased abundance of Arsenic] which results in increased expression of ATP6V0B mRNA (PMID 39836092)
- [Palmitic Acid co-treated with Arsenic] affects the expression of ATP6V0C mRNA (PMID 33736254)
- [[sodium arsenite results in increased abundance of Arsenic] co-treated with [manganese chloride results in increased abundance of Manganese]] results in increased expression of ATP6V0C mRNA (PMID 39836092)
- [sodium arsenite results in increased abundance of Arsenic] which results in increased expression of ATP6V0C mRNA (PMID 39836092)
- [sodium arsenate results in increased abundance of Arsenic] which results in decreased expression of ATP6V0E2 mRNA (PMID 32525701)
- [sodium arsenate results in increased abundance of Arsenic] which results in decreased expression of ATP6V1C2 mRNA (PMID 32525701)
- [sodium arsenate results in increased abundance of Arsenic] which results in decreased expression of ATP6V1C2 protein (PMID 32525701)
- [[sodium arsenite results in increased abundance of Arsenic] co-treated with [manganese chloride results in increased abundance of Manganese]] results in increased expression of ATP6V1E1 mRNA (PMID 39836092)
- [[sodium arsenite results in increased abundance of Arsenic] co-treated with [manganese chloride results in increased abundance of Manganese]] results in increased expression of ATP6V1G1 mRNA (PMID 39836092)
- [sodium arsenite results in increased abundance of Arsenic] which results in increased expression of ATP6V1G1 mRNA (PMID 39836092)
- [[sodium arsenite results in increased abundance of Arsenic] co-treated with [manganese chloride results in increased abundance of Manganese]] results in increased expression of ATP6V1H mRNA (PMID 39836092)
- [sodium arsenite results in increased abundance of Arsenic] which results in increased expression of ATP6V1H mRNA (PMID 39836092)
- [[sodium arsenite results in increased abundance of Arsenic] co-treated with [manganese chloride results in increased abundance of Manganese]] results in decreased expression of ATP8B3 mRNA (PMID 39836092)
- [sodium arsenite results in increased abundance of Arsenic] which results in decreased expression of ATP8B3 mRNA (PMID 39836092)
- [sodium arsenite results in increased abundance of Arsenic] which results in decreased expression of ATP9B mRNA (PMID 39836092)
- [[sodium arsenite results in increased abundance of Arsenic] co-treated with [manganese chloride results in increased abundance of Manganese]] results in decreased expression of ATRAID mRNA (PMID 39836092)
- [sodium arsenite results in increased abundance of Arsenic] which results in decreased expression of ATRAID mRNA (PMID 39836092)
- [[sodium arsenite results in increased abundance of Arsenic] co-treated with [manganese chloride results in increased abundance of Manganese]] results in decreased expression of ATXN1 mRNA (PMID 39836092)
- [[sodium arsenite results in increased abundance of Arsenic] co-treated with [manganese chloride results in increased abundance of Manganese]] results in decreased expression of ATXN10 mRNA (PMID 39836092)
- [sodium arsenite results in increased abundance of Arsenic] which results in decreased expression of ATXN10 mRNA (PMID 39836092)
- [sodium arsenite results in increased abundance of Arsenic] which results in increased expression of ATXN2 mRNA (PMID 39836092)
- [sodium arsenate results in increased abundance of Arsenic] which results in increased expression of ATXN2L mRNA (PMID 32525701)
- [sodium arsenite results in increased abundance of Arsenic] which results in increased expression of ATXN7 mRNA (PMID 39836092)
- [Arsenic co-treated with Estradiol] results in increased expression of AURKA mRNA (PMID 33047385)
- Arsenic results in increased phosphorylation of and results in increased activity of AURKA protein (PMID 23174854)
- E2F1 protein affects the reaction [Arsenic results in increased expression of AURKA protein] (PMID 23174854)
- [[sodium arsenite results in increased abundance of Arsenic] co-treated with [manganese chloride results in increased abundance of Manganese]] results in increased expression of AURKAIP1 mRNA (PMID 39836092)
- [[sodium arsenite results in increased abundance of Arsenic] co-treated with [manganese chloride results in increased abundance of Manganese]] results in decreased expression of AURKB mRNA (PMID 39836092)
- [sodium arsenite results in increased abundance of Arsenic] which results in decreased expression of AURKB mRNA (PMID 39836092)
- [sodium arsenite results in increased abundance of Arsenic] which results in increased expression of AVEN mRNA (PMID 39836092)
- [sodium arsenite results in increased abundance of Arsenic] which results in increased expression of AXIN2 mRNA (PMID 39818140)
- [sodium arsenate results in increased abundance of Arsenic] which results in increased expression of AXL mRNA (PMID 32525701)
- [sodium arsenate results in increased abundance of Arsenic] which results in decreased expression of AZGP1 mRNA (PMID 32525701)
- [Metals, Heavy results in increased abundance of Arsenic] which results in increased secretion of B2M protein (PMID 39357351)
- [sodium arsenite results in increased abundance of Arsenic] which results in decreased expression of B2M mRNA (PMID 39836092)
- [[sodium arsenite results in increased abundance of Arsenic] co-treated with [manganese chloride results in increased abundance of Manganese]] results in increased expression of B3GALNT1 mRNA (PMID 39836092)
- [sodium arsenite results in increased abundance of Arsenic] which results in increased expression of B3GALNT1 mRNA (PMID 39836092)
- [[sodium arsenite results in increased abundance of Arsenic] co-treated with [manganese chloride results in increased abundance of Manganese]] results in decreased expression of B3GALT2 mRNA (PMID 39836092)
- [sodium arsenite results in increased abundance of Arsenic] which results in decreased expression of B3GALT2 mRNA (PMID 39836092)
- [sodium arsenite results in increased abundance of Arsenic] which results in increased expression of B3GNT5 mRNA (PMID 39836092)
- [sodium arsenite results in increased abundance of Arsenic] which results in increased expression of B4GALNT1 mRNA (PMID 39836092)
- [sodium arsenite results in increased abundance of Arsenic] which results in decreased expression of B4GALT2 mRNA (PMID 39836092)
- [[sodium arsenite results in increased abundance of Arsenic] co-treated with [manganese chloride results in increased abundance of Manganese]] results in increased expression of B4GALT3 mRNA (PMID 39836092)
- [[sodium arsenite results in increased abundance of Arsenic] co-treated with [manganese chloride results in increased abundance of Manganese]] results in increased expression of B4GALT7 mRNA (PMID 39836092)
- [sodium arsenite results in increased abundance of Arsenic] which results in decreased expression of B4GAT1 mRNA (PMID 39836092)
- [sodium arsenate results in increased abundance of Arsenic] which results in decreased expression of B9D1 mRNA (PMID 32525701)
- [[sodium arsenite results in increased abundance of Arsenic] co-treated with [manganese chloride results in increased abundance of Manganese]] results in decreased expression of B9D1 mRNA (PMID 39836092)
- [sodium arsenite results in increased abundance of Arsenic] which results in decreased expression of B9D1 mRNA (PMID 39836092)
- [Arsenic co-treated with Estradiol] results in decreased expression of BACH1 mRNA (PMID 33047385)
- [Arsenic Trioxide results in increased abundance of Arsenic] which results in increased expression of and affects the localization of BACH1 protein (PMID 33434570)
- [Arsenic Trioxide results in increased abundance of Arsenic] which results in increased expression of BACH1 mRNA (PMID 33434570)
- [sodium arsenate results in increased abundance of Arsenic] which results in increased expression of and affects the localization of BACH1 protein (PMID 33434570)
- [sodium arsenate results in increased abundance of Arsenic] which results in increased expression of BACH1 mRNA (PMID 33434570)
- [sodium arsenite results in increased abundance of Arsenic] which results in increased expression of BACH1 mRNA (PMID 33434570)
- [sodium arsenite results in increased abundance of Arsenic] which results in increased expression of BAD mRNA (PMID 39836092)
- [[sodium arsenite results in increased abundance of Arsenic] co-treated with [manganese chloride results in increased abundance of Manganese]] results in increased expression of BAG2 mRNA (PMID 39836092)
- [sodium arsenite results in increased abundance of Arsenic] which results in increased expression of BAG2 mRNA (PMID 39836092)
- [[sodium arsenite results in increased abundance of Arsenic] co-treated with [manganese chloride results in increased abundance of Manganese]] results in increased expression of BAG3 mRNA (PMID 39836092)
- [sodium arsenite results in increased abundance of Arsenic] which results in increased expression of BAG3 mRNA (PMID 39836092)
- UCA1 mRNA promotes the reaction [Arsenic results in increased expression of BAG3 mRNA] (PMID 29248574)
- [[sodium arsenite results in increased abundance of Arsenic] co-treated with [manganese chloride results in increased abundance of Manganese]] results in increased expression of BAHD1 mRNA (PMID 39836092)
- [[sodium arsenite results in increased abundance of Arsenic] co-treated with [manganese chloride results in increased abundance of Manganese]] results in decreased expression of BAMBI mRNA (PMID 39836092)
- [sodium arsenite results in increased abundance of Arsenic] which results in decreased expression of BAMBI mRNA (PMID 39836092)
- [[sodium arsenite results in increased abundance of Arsenic] co-treated with [manganese chloride results in increased abundance of Manganese]] results in decreased expression of BARD1 mRNA (PMID 39836092)
- [sodium arsenite results in increased abundance of Arsenic] which results in decreased expression of BARD1 mRNA (PMID 39836092)
- [sodium arsenite results in increased abundance of Arsenic] which results in decreased expression of BASP1 mRNA (PMID 39836092)
- [[sodium arsenite results in increased abundance of Arsenic] co-treated with [manganese chloride results in increased abundance of Manganese]] results in increased expression of BATF3 mRNA (PMID 39836092)
- [sodium arsenite results in increased abundance of Arsenic] which results in increased expression of BATF3 mRNA (PMID 39836092)
- [Palmitic Acid co-treated with Arsenic] affects the expression of BAX mRNA (PMID 33736254)
- [[sodium arsenite results in increased abundance of Arsenic] co-treated with [manganese chloride results in increased abundance of Manganese]] results in increased expression of BAX mRNA (PMID 39836092)
- [[sodium arsenite results in increased abundance of Arsenic] which co-treated with Benzo(a)pyrene] results in decreased expression of BAX protein (PMID 32802178)
- [sodium arsenite results in increased abundance of Arsenic] which results in increased expression of BAX mRNA (PMID 39836092)
- [sodium arsenite results in increased abundance of Arsenic] which results in increased expression of BAZ1A mRNA (PMID 39836092)
- MCL1 protein promotes the reaction [[[sodium arsenite results in increased abundance of Arsenic] which co-treated with Benzo(a)pyrene] results in decreased expression of BBC3 protein] (PMID 32802178)
- [[sodium arsenite results in increased abundance of Arsenic] which co-treated with Benzo(a)pyrene] results in decreased expression of BBC3 protein (PMID 32802178)
- [sodium arsenate results in increased abundance of Arsenic] which results in decreased expression of BBOX1 mRNA (PMID 32525701)
- [sodium arsenite results in increased abundance of Arsenic] which results in decreased expression of BBS2 mRNA (PMID 39836092)
- [[sodium arsenite results in increased abundance of Arsenic] co-treated with [manganese chloride results in increased abundance of Manganese]] results in decreased expression of BBS4 mRNA (PMID 39836092)
- [[sodium arsenite results in increased abundance of Arsenic] co-treated with [manganese chloride results in increased abundance of Manganese]] results in decreased expression of BCAM mRNA (PMID 39836092)
- [sodium arsenite results in increased abundance of Arsenic] which results in decreased expression of BCAM mRNA (PMID 39836092)
- [sodium arsenate results in increased abundance of Arsenic] which results in increased expression of BCAR1 mRNA (PMID 32525701)
- [sodium arsenite results in increased abundance of Arsenic] which results in increased expression of BCAR1 mRNA (PMID 39836092)
- [sodium arsenate results in increased abundance of Arsenic] which results in increased expression of BCAR3 mRNA (PMID 32525701)
- [[sodium arsenite results in increased abundance of Arsenic] co-treated with [manganese chloride results in increased abundance of Manganese]] results in increased expression of BCAS2 mRNA (PMID 39836092)
- [sodium arsenite results in increased abundance of Arsenic] which results in increased expression of BCAS2 mRNA (PMID 39836092)
- [sodium arsenite results in increased abundance of Arsenic] which results in increased expression of BCAT1 mRNA (PMID 39836092)
- [sodium arsenite results in increased abundance of Arsenic] which results in decreased expression of BCAT2 mRNA (PMID 39836092)
- [sodium arsenite results in increased abundance of Arsenic] which results in increased expression of BCCIP mRNA (PMID 39836092)
- [Arsenic co-treated with Iron] results in increased expression of BCL10 mRNA (PMID 31739468)
- [Palmitic Acid co-treated with Arsenic] results in increased expression of BCL2 mRNA (PMID 33736254)
- [sodium arsenate results in increased abundance of Arsenic] which results in increased expression of BCL2L1 mRNA (PMID 32525701)
- [[sodium arsenite results in increased abundance of Arsenic] which co-treated with Benzo(a)pyrene] results in increased expression of BCL2L1 protein (PMID 32802178)
- [sodium arsenite results in increased abundance of Arsenic] which results in decreased expression of BCL2L1 mRNA (PMID 33921748)
- [sodium arsenite results in increased abundance of Arsenic] which results in decreased expression of BCL2L1 protein (PMID 33921748)
- [[sodium arsenite results in increased abundance of Arsenic] co-treated with [manganese chloride results in increased abundance of Manganese]] results in decreased expression of BCL2L14 mRNA (PMID 39836092)
- [sodium arsenite results in increased abundance of Arsenic] which results in decreased expression of BCL2L14 mRNA (PMID 39836092)
- UCA1 mRNA promotes the reaction [Arsenic results in increased expression of BCL6 mRNA] (PMID 29248574)
- [[sodium arsenite results in increased abundance of Arsenic] co-treated with [manganese chloride results in increased abundance of Manganese]] results in increased expression of BCL9 mRNA (PMID 39836092)
- [sodium arsenite results in increased abundance of Arsenic] which results in increased expression of BCL9 mRNA (PMID 39836092)
- [[sodium arsenite results in increased abundance of Arsenic] co-treated with [manganese chloride results in increased abundance of Manganese]] results in decreased expression of BCL9L mRNA (PMID 39836092)
- [[sodium arsenite results in increased abundance of Arsenic] co-treated with [manganese chloride results in increased abundance of Manganese]] results in decreased expression of BCOR mRNA (PMID 39836092)
- [sodium arsenite results in increased abundance of Arsenic] which results in decreased expression of BCOR mRNA (PMID 39836092)
- [sodium arsenite results in increased abundance of Arsenic] which results in increased expression of BDH1 mRNA (PMID 39836092)
- [sodium arsenite results in increased abundance of Arsenic] which results in decreased expression of BDNF mRNA (PMID 39836092)
- bafilomycin A1 inhibits the reaction [[sodium arsenite results in increased abundance of Arsenic] which results in increased expression of BECN1 protein] (PMID 32645460)
- [Palmitic Acid co-treated with Arsenic] affects the expression of BECN1 mRNA (PMID 33736254)
- [sodium arsenite results in increased abundance of Arsenic] which results in increased expression of BECN1 protein (PMID 32645460)
- [sodium arsenite results in increased abundance of Arsenic] which results in decreased expression of BET1 mRNA (PMID 39836092)
- [Palmitic Acid co-treated with Arsenic] affects the expression of BFAR mRNA (PMID 33736254)
- [[sodium arsenite results in increased abundance of Arsenic] co-treated with [manganese chloride results in increased abundance of Manganese]] results in decreased expression of BGN mRNA (PMID 39836092)
- [sodium arsenite results in increased abundance of Arsenic] which results in decreased expression of BGN mRNA (PMID 39836092)
- BHLHE40 mRNA results in decreased susceptibility to Arsenic (PMID 17976673)
- [[sodium arsenite results in increased abundance of Arsenic] co-treated with [manganese chloride results in increased abundance of Manganese]] results in decreased expression of BHLHE40 mRNA (PMID 39836092)
- [sodium arsenite results in increased abundance of Arsenic] which results in decreased expression of BHLHE40 mRNA (PMID 39836092)
- [sodium arsenite results in increased abundance of Arsenic] which results in decreased expression of BICC1 mRNA (PMID 39836092)
- [sodium arsenite results in increased abundance of Arsenic] which results in decreased expression of BICRAL mRNA (PMID 39836092)
- [Palmitic Acid co-treated with Arsenic] affects the expression of BID mRNA (PMID 33736254)
- [[sodium arsenite results in increased abundance of Arsenic] co-treated with [manganese chloride results in increased abundance of Manganese]] results in increased expression of BID mRNA (PMID 39836092)
- [sodium arsenite results in increased abundance of Arsenic] which results in increased expression of BID mRNA (PMID 39836092)
- [Arsenic co-treated with Fluorides] results in decreased expression of BIRC3 mRNA (PMID 19962721)
- [[sodium arsenite results in increased abundance of Arsenic] co-treated with [manganese chloride results in increased abundance of Manganese]] results in increased expression of BIRC3 mRNA (PMID 39836092)
- [sodium arsenite results in increased abundance of Arsenic] which results in increased expression of BIRC3 mRNA (PMID 39836092)
- [Arsenic co-treated with Fluorides] results in increased expression of BIRC5 mRNA (PMID 19962721)
- [sodium arsenite results in increased abundance of Arsenic] which results in decreased expression of BIRC6 mRNA (PMID 39836092)
- [[sodium arsenite results in increased abundance of Arsenic] co-treated with [manganese chloride results in increased abundance of Manganese]] results in decreased expression of BLCAP mRNA (PMID 39836092)
- [sodium arsenite results in increased abundance of Arsenic] which results in decreased expression of BLCAP mRNA (PMID 39836092)
- [Arsenic co-treated with Fluorides] results in decreased expression of BLK mRNA (PMID 19962721)
- [[sodium arsenite results in increased abundance of Arsenic] co-treated with [manganese chloride results in increased abundance of Manganese]] results in decreased expression of BLM mRNA (PMID 39836092)
- [sodium arsenate results in increased abundance of Arsenic] which results in decreased expression of BLMH mRNA (PMID 32525701)
- [sodium arsenite results in increased abundance of Arsenic] which results in decreased expression of BLNK mRNA (PMID 39836092)
